Curated chemical-gene interactions, Comparative Toxicogenomics Database
Organism: Rattus norvegicus

Interactions in context:
- the compound inhibits the reaction [NG-Nitroarginine Methyl Ester results in increased expression of AGTR1B protein] (PMID 32479886)
- the compound inhibits the reaction [Cisplatin results in increased expression of CASP3 protein] (PMID 27616468)
- the compound inhibits the reaction [9,10-Dimethyl-1,2-benzanthracene results in decreased activity of CAT protein] (PMID 24995432)
- the compound inhibits the reaction [9,10-Dimethyl-1,2-benzanthracene results in increased expression of CYB5A protein] (PMID 24995432)
- the compound inhibits the reaction [NG-Nitroarginine Methyl Ester results in increased expression of CYBB protein] (PMID 32479886)
- the compound inhibits the reaction [9,10-Dimethyl-1,2-benzanthracene results in decreased activity of GSR protein] (PMID 24995432)
- the compound inhibits the reaction [9,10-Dimethyl-1,2-benzanthracene results in decreased expression of HMOX1 mRNA] (PMID 24995432)
- the compound inhibits the reaction [9,10-Dimethyl-1,2-benzanthracene results in decreased expression of HMOX1 protein] (PMID 24995432)
- the compound inhibits the reaction [Cisplatin results in decreased expression of IL10 protein] (PMID 27616468)
- the compound inhibits the reaction [9,10-Dimethyl-1,2-benzanthracene results in increased expression of IL1B protein] (PMID 24995432)
- the compound inhibits the reaction [9,10-Dimethyl-1,2-benzanthracene results in increased expression of IL6 protein] (PMID 24995432)
- the compound inhibits the reaction [9,10-Dimethyl-1,2-benzanthracene results in increased expression of KEAP1 mRNA] (PMID 24995432)
- the compound inhibits the reaction [9,10-Dimethyl-1,2-benzanthracene results in increased expression of KEAP1 protein] (PMID 24995432)
- the compound inhibits the reaction [9,10-Dimethyl-1,2-benzanthracene results in decreased expression of NFE2L2 mRNA] (PMID 24995432)
- the compound inhibits the reaction [9,10-Dimethyl-1,2-benzanthracene results in decreased expression of NFE2L2 protein] (PMID 24995432)
- the compound inhibits the reaction [Cisplatin results in increased expression of NFE2L2 protein] (PMID 27616468)
- the compound inhibits the reaction [9,10-Dimethyl-1,2-benzanthracene results in increased expression of NOS2 protein] (PMID 24995432)
- the compound inhibits the reaction [Cisplatin results in increased expression of NOS2 protein] (PMID 27616468)
- the compound inhibits the reaction [NG-Nitroarginine Methyl Ester results in decreased expression of NOS3 protein] (PMID 32479886)
- the compound inhibits the reaction [9,10-Dimethyl-1,2-benzanthracene results in decreased expression of NQO1 mRNA] (PMID 24995432)
- the compound inhibits the reaction [9,10-Dimethyl-1,2-benzanthracene results in decreased expression of NQO1 protein] (PMID 24995432)
- the compound inhibits the reaction [9,10-Dimethyl-1,2-benzanthracene results in increased expression of PTGS2 protein] (PMID 24995432)
- the compound inhibits the reaction [9,10-Dimethyl-1,2-benzanthracene results in increased expression of RELA mRNA] (PMID 24995432)
- the compound inhibits the reaction [9,10-Dimethyl-1,2-benzanthracene results in increased expression of RELA protein] (PMID 24995432)
- the compound inhibits the reaction [Cisplatin results in increased expression of RELA protein] (PMID 27616468)
- the compound inhibits the reaction [NG-Nitroarginine Methyl Ester results in decreased expression of STAR protein] (PMID 32479886)
- the compound inhibits the reaction [9,10-Dimethyl-1,2-benzanthracene results in increased expression of TNF mRNA] (PMID 24995432)
- the compound inhibits the reaction [9,10-Dimethyl-1,2-benzanthracene results in increased expression of TNF protein] (PMID 24995432)
- the compound inhibits the reaction [Cisplatin results in increased expression of TNF protein] (PMID 27616468)

Effects on cell and tissue processes:
- the compound inhibits the reaction [9,10-Dimethyl-1,2-benzanthracene results in increased apoptotic DNA fragmentation], in Kidney (PMID 24995432)
- the compound inhibits the reaction [9,10-Dimethyl-1,2-benzanthracene results in increased cellular lipid catabolic process], in Kidney (PMID 24995432)
- the compound inhibits the reaction [2-amino-1-methyl-6-phenylimidazo(4,5-b)pyridine results in increased DNA modification], in Colon (PMID 10647909)
- the compound inhibits the reaction [9,10-Dimethyl-1,2-benzanthracene results in decreased glutathione biosynthetic process], in Kidney (PMID 24995432)
- the compound inhibits the reaction [Cisplatin results in decreased glutathione biosynthetic process], in Kidney (PMID 27616468)
- the compound results in increased glutathione derivative biosynthetic process, in Heart (PMID 10647909)
- the compound inhibits the reaction [9,10-Dimethyl-1,2-benzanthracene results in decreased glutathione peroxidase activity], in Kidney (PMID 24995432)
- the compound inhibits the reaction [Cisplatin results in decreased glutathione peroxidase activity], in Kidney (PMID 27616468)
- the compound inhibits the reaction [Cisplatin results in increased lipid catabolic process], in Kidney (PMID 27616468)
- the compound inhibits the reaction [NG-Nitroarginine Methyl Ester results in increased lipid oxidation], in Plasma (PMID 32479886)
- the compound inhibits the reaction [NG-Nitroarginine Methyl Ester results in increased lipid oxidation], in Testis (PMID 32479886)
- the compound inhibits the reaction [NG-Nitroarginine Methyl Ester results in increased lipid oxidation], in Penis (PMID 32479886)
- the compound inhibits the reaction [[NG-Nitroarginine Methyl Ester results in increased lipid oxidation] which results in increased abundance of Malondialdehyde], in Plasma (PMID 32479886)
- the compound inhibits the reaction [[NG-Nitroarginine Methyl Ester results in increased lipid oxidation] which results in increased abundance of Malondialdehyde], in Testis (PMID 32479886)
- the compound inhibits the reaction [[NG-Nitroarginine Methyl Ester results in increased lipid oxidation] which results in increased abundance of Malondialdehyde], in Penis (PMID 32479886)
- the compound inhibits the reaction [NG-Nitroarginine Methyl Ester results in increased negative regulation of blood pressure], in Penis (PMID 32479886)
- the compound inhibits the reaction [NG-Nitroarginine Methyl Ester results in increased negative regulation of flagellated sperm motility], in Spermatozoa (PMID 32479886)
- the compound inhibits the reaction [NG-Nitroarginine Methyl Ester results in increased negative regulation of nitric oxide biosynthetic process], in Plasma (PMID 32479886)
- the compound inhibits the reaction [[NG-Nitroarginine Methyl Ester results in increased negative regulation of nitric oxide biosynthetic process] which results in decreased abundance of Nitrogen Oxides], in Plasma (PMID 32479886)
- the compound inhibits the reaction [NG-Nitroarginine Methyl Ester results in increased negative regulation of testosterone secretion], in Serum (PMID 32479886)
- the compound inhibits the reaction [9,10-Dimethyl-1,2-benzanthracene results in increased nitric oxide biosynthetic process], in Kidney (PMID 24995432)
- the compound inhibits the reaction [Cisplatin results in increased nitric oxide biosynthetic process], in Kidney (PMID 27616468)
- alpha-naphthoflavone inhibits the reaction [[NADP results in increased oxidative demethylation] which results in decreased methylation of the compound], in Liver, Microsomes (PMID 8498088)
- aminobenzothiazole compound inhibits the reaction [[NADP results in increased oxidative demethylation] which results in decreased methylation of the compound], in Liver, Microsomes (PMID 8498088)
- Carbon Monoxide inhibits the reaction [[NADP results in increased oxidative demethylation] which results in decreased methylation of the compound], in Liver, Microsomes (PMID 8498088)
- flavone promotes the reaction [[NADP results in increased oxidative demethylation] which results in decreased methylation of the compound], in Liver, Microsomes (PMID 8498088)
- Methylcholanthrene promotes the reaction [[NADP results in increased oxidative demethylation] which results in decreased methylation of the compound], in Liver, Microsomes (PMID 8498088)
- Metyrapone inhibits the reaction [[NADP results in increased oxidative demethylation] which results in decreased methylation of the compound], in Liver, Microsomes (PMID 8498088)
- [NADP results in increased oxidative demethylation] which results in decreased methylation of the compound, in Liver, Microsomes (PMID 8498088)
- Piperonyl Butoxide inhibits the reaction [[NADP results in increased oxidative demethylation] which results in decreased methylation of the compound], in Liver, Microsomes (PMID 8498088)
- Propyl Gallate inhibits the reaction [[NADP results in increased oxidative demethylation] which results in decreased methylation of the compound], in Liver, Microsomes (PMID 8498088)
- the compound inhibits the reaction [NG-Nitroarginine Methyl Ester results in increased positive regulation of superoxide anion generation], in Blood (PMID 32479886)
- the compound inhibits the reaction [NG-Nitroarginine Methyl Ester results in increased positive regulation of systemic arterial blood pressure], in Cardiovascular System (PMID 32479886)
- the compound inhibits the reaction [NG-Nitroarginine Methyl Ester results in increased protein oxidation], in Plasma (PMID 32479886)
- the compound inhibits the reaction [NG-Nitroarginine Methyl Ester results in increased protein oxidation], in Testis (PMID 32479886)
- the compound inhibits the reaction [NG-Nitroarginine Methyl Ester results in increased protein oxidation], in Penis (PMID 32479886)
- the compound inhibits the reaction [NG-Nitroarginine Methyl Ester results in decreased spermatogenesis], in Epididymis (PMID 32479886)
- the compound inhibits the reaction [9,10-Dimethyl-1,2-benzanthracene results in increased superoxide anion generation], in Kidney (PMID 24995432)
- the compound inhibits the reaction [9,10-Dimethyl-1,2-benzanthracene results in decreased superoxide dismutase activity], in Kidney (PMID 24995432)
- the compound inhibits the reaction [NG-Nitroarginine Methyl Ester results in decreased tissue morphogenesis], in Seminiferous Tubules (PMID 32479886)

Compound: tangeretin (MeSH C059006)
